Automatic matches of the figure's words to Homo sapiens gene names (unchecked): SMAD3, STAT3, FOXP3
Automatic matches of the figure's words to Mus musculus gene names (unchecked): Smad3, Stat3, Foxp3

Caption: Retinoic acid receptors (RARs) and retinoid X receptors (RXRs) are nuclear receptors able to function as ligand-activated transcription factors through binding to retinoic acid DNA response elements (RARE). Upon ligand (at-RA) binding, RAR/RXRs release co-repressors (CoRs) and recruit co-activators (CoAs). This figure shows possible mechanisms by which RA binding to its nuclear receptors can affect the induction of Foxp3 and IL-17. A. RA could enhance TGF-β signaling via the TGF-β signaling molecules, Smad2 and 3 and SBE (Smad-binding elements) and thus indirectly increase TGF-β-dependent Foxp3 induction. In contrast, RA may also repress different target genes in the TH17-development pathway, including STAT3, RORγt and IL-17. Conversely, the suppression of these molecules could also result in enhanced TGF-β induced Foxp3 expression. B. The induction of Foxp3 expression in naïve T cells requires both TGF-β signaling and IL-2-dependent STAT5 phosphorylation and binding in the Foxp3 promoter. C. STAT5 and RAR interaction may lead to coordinated transcription activity of target genes, therefore enhancing TGF-β-induced Foxp3 expression. D. IL-4 is able to inhibit TGF-β-mediated Foxp3 induction via IL-4 receptor activated STAT6, which directly binds to the Foxp3 promoter. RA binding to RARα/RXRα heterodimers can interfere with the silencing capacity of STAT6 resulting in increased Foxp3 induction.
Paper: From the diet to the nucleus: Vitamin A and TGF-β join efforts at the mucosal interface of the intestine. Daniel Mucida, et al. Semin Immunol. ;21(1):14-21. PMC2643336, F3
Pathway figure: From the diet to the nucleus: Vitamin A and TGFB join efforts at the mucosal interface of the intestine
